MNXR156170: reaction in the MetaNetX namespace

Reaction: Arabinan-arabinofuranose-galactofuranosyl(30)-rhamanosyl-N-acetylglucosamyl-undecaprenyl diphosphate (M tb) + 70 trans,octa-cis-decaprenyl phosphate = 70 Decaprenylphosphoryl-beta-D-arabinofuranose + Arabinofuranose-galactofuranosyl(30)-rhamanosyl-N-acetylglucosamyl-undecaprenyl diphosphate (M tb)
Not balanced or not checked.
Compounds:
- Arabinan-arabinofuranose-galactofuranosyl(30)-rhamanosyl-N-acetylglucosamyl-undecaprenyl diphosphate (M tb) (MNXM10733; biggM:arabinanagalfragund)
- trans,octa-cis-decaprenyl phosphate (MNXM1371455; chebi:65079), C50H81O4P, charge -2, SMILES CC(C)=CCC/C(C)=C/CC/C(C)=C\CC/C(C)=C\CC/C(C)=C\CC/C(C)=C\CC/C(C)=C\CC/C(C)=C\CC/C(C)=C\CC/C(C)=C\COP(=O)([O-])[O-]
- Decaprenylphosphoryl-beta-D-arabinofuranose (MNXM1372588; biggM:decda_tb)
- Arabinofuranose-galactofuranosyl(30)-rhamanosyl-N-acetylglucosamyl-undecaprenyl diphosphate (M tb) (MNXM7082; biggM:agalfragund)

The same reaction in each source database:
- BiGG EMB: 70 (E,E,E,E,E,E,E,Z,Z) decaprenyl phosphate + Arabinan-arabinofuranose-galactofuranosyl(30)-rhamanosyl-N-acetylglucosamyl-undecaprenyl diphosphate (M tb) = 70 Decaprenylphosphoryl-beta-D-arabinofuranose + Arabinofuranose-galactofuranosyl(30)-rhamanosyl-N-acetylglucosamyl-undecaprenyl diphosphate (M tb)
